Escherichia coli K-12 MG1655: enzymatic reactions outside pathways, EC 3.1 (part 2 of 3)

Source: EcoCyc

Reactions (part 2 of 3):
- 2'-deoxycytidine 3'-monophosphate + H2O => phosphate + 2'-deoxycytidine (EC 3.1.3.34; RXN-14522; location: periplasmic space (sensu Gram-negative Bacteria))
   enzyme: 2'-deoxycytidine 3'-monophosphate phosphatase, encoded by aphA (b4055); Km 2'-deoxycytidine 3'-monophosphate 1.3 µM; evidence: experimental, PMID 16297670
- a tRNA precursor + H2O => mature tRNA + a single-stranded oligoribonucleotide (EC 3.1.26.11; 3.1.26.11-RXN)
   enzyme: endoribonuclease BN, encoded by rbn (b2268); evidence: experimental, PMID 20489203
- a double stranded DNA + n H2O => a single stranded DNA + n 5'-phosphomononucleotide (EC 3.1.11; RXN0-5039)
   enzyme: DNA exonuclease, encoded by recE (b1350); evidence: experimental, PMID 6309804
   enzyme: 5' to 3' exonuclease, encoded by polA (b3863); evidence: experimental, PMID 4890763
- a double-stranded RNA + H2O => a double-stranded RNA + a nucleoside monophosphate (EC 3.1.13; RXN0-4223)
   enzyme: 3' → 5' RNA exonuclease, encoded by tatD (b4483); evidence: experimental, PMID 25114049
   enzyme: RNase T exonuclease, encoded by rnt (b1652); cofactors: Mg2+; Km a double-stranded RNA 8.1 µM, a single-stranded DNA 0.2 µM, a double-stranded RNA 3.9 µM, a double-stranded RNA 14 µM; kcat a double-stranded RNA 0.306667 /s; evidence: experimental, PMID 3888994, 6379642, 7542780, 8557640, 9857048, 9501180, 10497273, 12050169, 12364334, 12364333, 21317904, 22190745, 26362012, 29180590. Note: Highest activity is obtained with Mg2+ as cofactor. AMP is released from tRNA-CCA [PMID 6379642, 2413440].
- a D-tyrosyl-[tRNATyr] + H2O => D-tyrosine + tRNAtyr + H+ (EC 3.1.1.96; RXN-19727)
   enzyme: D-aminoacyl-tRNA deacylase, encoded by dtd (b3887); evidence: experimental, PMID 10383414, 10918062, 27224426
- a 2-lyso-phosphatidyl-ethanolamine + H2O => a carboxylate + sn-glycero-3-phosphoethanolamine + H+ (EC 3.1.1.5; RXN-19312; location: periplasmic space (sensu Gram-negative Bacteria))
   enzyme: 1-acyl lysophospholipase, encoded by pldB (b3825); evidence: experimental, PMID 3908447
   enzyme: 1-acyl-lysophospholipase, encoded by pldA (b3821); evidence: experimental, PMID 2653433
- D-sorbitol 6-phosphate + H2O => D-sorbitol + phosphate (EC 3.1.3.50; SORBITOL-6-PHOSPHATASE-RXN)
   enzyme: sorbitol-6-phosphatase, encoded by hxpA (b2293); Km D-sorbitol 6-phosphate 3900 µM; kcat D-sorbitol 6-phosphate 63 /s; evidence: experimental, PMID 27941785, 29743459
   enzyme: sorbitol-6-phosphatase, encoded by hxpB (b1727); Km D-sorbitol 6-phosphate 1820 µM; kcat D-sorbitol 6-phosphate 21 /s; evidence: experimental, PMID 27941785, 29743459
- an L-seryl-[tRNAThr] + H2O => tRNAthr + L-serine + H+ (EC 3.1.1; RXN0-7435)
   enzyme: L-seryl-[tRNAThr] deacylase, encoded by yeaK (b1787); evidence: experimental, PMID 25918376
- H2O + N-substituted aminoacyl-tRNA => an uncharged tRNA + an N-substituted amino acid + H+ (EC 3.1.1.29; AMINOCYL-TRNA-HYDROLASE-RXN)
   enzyme: peptidyl-tRNA hydrolase, encoded by pth (b1204); cofactors: Mg2+; Km N-substituted aminoacyl-tRNA 6 µM; evidence: experimental, PMID 776968, 4919656, 9303320, 15078105, 7690473. Note: The enzyme was first purified from E. coli B and E. coli W; e.g. in [PMID 4908646, 4898482, 1103091].
   enzyme: peptidyl-tRNA hydrolase, encoded by arfB (b0191); evidence: experimental, PMID 21051357, 21418110
- a 5'-phospho-ribonucleoside-[RNA] + H2O => a 5'-phospho-ribonucleoside-[RNA] + a nucleoside monophosphate (EC 3.1.13; RXN-23862)
   enzyme: 5' → 3' exoribonuclease, encoded by rnm (b1266); cofactors: Mn2+; evidence: experimental, PMID 25871919, 32343306. Note: The presence of a 5' phosphate group is required for activity [PMID 25871919].
- RNase E mRNA processing substrate + n H2O => RNase E processing product mRNA + n mRNA fragments (EC 3.1.26.12; RXN0-6521)
   enzyme: ribonuclease, encoded by rne (b1084); cofactors: Mg2+; evidence: experimental, PMID 15550566, 7489504, 8001821, 1943710
- cysteamine S-phosphate + H2O => cysteamine + phosphate (EC 3.1.3; RXN-14514; location: periplasmic space (sensu Gram-negative Bacteria))
   enzyme: cysteamine S-phosphate phosphatase, encoded by phoA (b0383); evidence: experimental
- sn-glycero-3-phosphoethanolamine + H2O => sn-glycerol 3-phosphate + ethanolamine + H+ (EC 3.1.4.46, 3.1.4.2; RXN-14160)
   enzyme: L-1-glycerophophorylethanolamine phosphodiesterase, encoded by ugpQ (b3449); cofactors: Mg2+; Km sn-glycero-3-phosphoethanolamine 220 µM; kcat sn-glycero-3-phosphoethanolamine 1.1 /s; evidence: experimental, PMID 18083802
- n ATP + a double stranded DNA + n H2O => n+1 double stranded DNA with 5'-terminal phosphate + n ADP + n phosphate (EC 3.1.21.3; 3.1.21.3-RXN)
   enzyme: type I site-specific deoxyribonuclease, encoded by hsdS (b4348) + hsdR (b4350) + hsdM (b4349); evidence: experimental, PMID 6255295
- guanosine 2',3'-cyclic monophosphate + H2O => guanosine 3'-monophosphate + H+ (EC 3.1.4.16; RXN-14064; location: periplasmic space (sensu Gram-negative Bacteria))
   enzyme: guanosine 2',3'-cyclic phosphodiesterase, encoded by cpdB (b4213); evidence: computational, PMID 6251162
- H2O + a sugar phosphate => a sugar + phosphate (EC 3.1.3.23; SUGAR-PHOSPHATASE-RXN; location: periplasmic space (sensu Gram-negative Bacteria), cytosol)
   enzyme: phosphosugar phosphatase, encoded by phoA (b0383); evidence: experimental, PMID 13906598
   enzyme: phosphosugar phosphatase, encoded by yigL (b3826); cofactors: Mg2+; Km 2-deoxyglucose 6-phosphate 7500 µM, β-D-glucose 6-phosphate 5900 µM; kcat β-D-glucose 6-phosphate 14 /s, 2-deoxyglucose 6-phosphate 13 /s; evidence: experimental, PMID 16990279
   enzyme: sugar phosphatase, encoded by hxpA (b2293); cofactors: Mg2+; Km β-D-fructofuranose 1-phosphate 1000 µM, D-ribose 5-phosphate 2200 µM, β-D-glucose 6-phosphate 1800 µM, β-D-fructofuranose 6-phosphate 1300 µM, β-D-glucopyranose 1-phosphate 7000 µM; kcat β-D-fructofuranose 1-phosphate 3.7 /s, D-ribose 5-phosphate 2.7 /s, β-D-glucose 6-phosphate 13 /s, β-D-fructofuranose 6-phosphate 3.1 /s, β-D-glucopyranose 1-phosphate 7.5 /s; evidence: experimental, PMID 16990279
   enzyme: sugar phosphatase, encoded by ybiV (b0822); cofactors: Mg2+; Km D-ribose 5-phosphate 2400 µM, acetyl phosphate 4900 µM, D-fructose 1-phosphate 1400 µM, D-sorbitol 6-phosphate 2300 µM; kcat D-ribose 5-phosphate 28 /s, acetyl phosphate 101 /s, D-fructose 1-phosphate 111 /s, D-sorbitol 6-phosphate 12 /s; evidence: experimental, PMID 15657928, 16990279, 29743459, 32624803. Note: Among the tested substrates, ribose-5-phosphate and glucose-6-phosphate [PMID 15657928] as well as fructose-1-phosphate [PMID 16990279] were most efficiently hydrolyzed. HAD12 shows some phosphatase activity against PLP [PMID 16990279].  Kms for the various sugar phosphate substrates range between 1.4 and 4.9 mM [PMID 16990279].
   enzyme: sugar phosphatase, encoded by yidA (b3697); cofactors: Mg2+; Km D-sorbitol 6-phosphate 4500 µM, imidodiphosphate 33 µM, D-ribose 5-phosphate 450 µM, α-D-glucopyranose 1-phosphate 210 µM, α-D-mannose 1-phosphate 530 µM, D-erythrose 4-phosphate 19 µM, D-fructose 1-phosphate 390 µM; kcat imidodiphosphate 14 /s, D-ribose 5-phosphate 9.2 /s, α-D-mannose 1-phosphate 21 /s, D-erythrose 4-phosphate 19 /s, D-fructose 1-phosphate 11 /s, α-D-glucopyranose 1-phosphate 20 /s, α-D-glucopyranose 1-phosphate 12 /s; evidence: experimental, PMID 16990279, 15808744, 25527541, 29743459. Note: Kms for the various sugar phosphate substrates range between 19 and 810 µM [PMID 16990279].
- a double stranded DNA + n H2O => n+1 5'-phosphooligonucleotide (EC 3.1.11.5; RXN0-2605)
   enzyme: exodeoxyribonuclease V, encoded by recB (b2820) + recC (b2822) + recD (b2819); evidence: experimental, PMID 1618858
- an L-seryl-[tRNALys] + H2O => tRNAlys + L-serine + H+ (EC 3.1.1; RXN0-7432)
   enzyme: L-seryl-[tRNALys] deacylase, encoded by yeaK (b1787); evidence: experimental, PMID 25918376
- D-myo-inositol (1,2,3,4,5)-pentakisphosphate + H2O => D-myo-inositol (2,3,4,5) tetrakisphosphate + phosphate (EC 3.1.3.62; RXN-17495; location: periplasm)
   enzyme: D-myo-inositol (2,3,4,5) pentakisphosphate phosphohydrolase, encoded by appA (b0980); Km D-myo-inositol (1,2,3,4,5)-pentakisphosphate 15 µM; kcat D-myo-inositol (1,2,3,4,5)-pentakisphosphate 6926 /s; evidence: experimental, PMID 11035187
- H2O + D-mannitol 1-phosphate => phosphate + D-mannitol (EC 3.1.3.22; MANNITOL-1-PHOSPHATASE-RXN)
   enzyme: mannitol-1-phosphatase, encoded by hxpB (b1727), hxpA (b2293); evidence: experimental, PMID 27941785
- cytidine 2'-monophosphate + H2O => cytidine + phosphate (EC 3.1.3; RXN-14511; location: periplasmic space (sensu Gram-negative Bacteria))
   enzyme: 2'CMP phosphatase, encoded by phoA (b0383); evidence: experimental
- 4-nitrophenyl phosphate + H2O => 4-nitrophenol + phosphate + H+ (EC 3.1.3.41; 4-NITROPHENYLPHOSPHATASE-RXN; location: periplasmic space (sensu Gram-negative Bacteria))
   enzyme: 4-nitrophenyl phosphate phosphatase, encoded by phoA (b0383); evidence: experimental, PMID 13906598
   enzyme: nitrophenyl phosphatase, encoded by ushA (b0480); Km 4-nitrophenyl phosphate 5713 µM; kcat 4-nitrophenyl phosphate 40.8 /s; evidence: experimental, PMID 5341265
- an oligonucleotide + H2O => n nucleoside monophosphate (EC 3.1.13.3; 3.1.13.3-RXN)
   enzyme: oligoribonuclease, encoded by orn (b4162); cofactors: Mn2+; inhibited by adenosine 3',5'-bisphosphate; evidence: experimental, PMID 9573169, 240824, 170260, 7608090, 16682444, 18023590. Note: The substrate preferences of the enzyme have been characterized [PMID 170260, 240824]. Orn was also shown to be active with DNA oligonucleotides [PMID 16682444].
- a DNA containing abasic site + H2O => a 5'-deoxyribose-5-phosphate-[DNA] + a 3'-hydroxy terminated DNA + H+ (EC 3.1.21.2; RXN-20410)
   enzyme: apurinic/apyrimidinic endonuclease, encoded by xthA (b1749); evidence: experimental, PMID 10946230
   enzyme: endonuclease IV, encoded by nfo (b2159); evidence: experimental, PMID 2453510
- D-glyceraldehyde 3-phosphate + H2O => D-glyceraldehyde + phosphate (EC 3.1.3; RXN0-7250; location: cytosol, periplasmic space (sensu Gram-negative Bacteria))
   enzyme: D-glyceraldehyde 3-phosphate phosphatase, encoded by phoA (b0383); evidence: curator inference, PMID 13906598
- D-myo-inositol (2,3,4,5) tetrakisphosphate + H2O => D-myo-inositol (2,4,5) trisphosphate + phosphate (EC 3.1.3.62; RXN-17489; location: periplasm)
   enzyme: D-myo-inositol (2,3,4,5) tetrakisphosphate phosphohydrolase, encoded by appA (b0980); evidence: experimental, PMID 11035187
- IMP + H2O => inosine + phosphate (EC 3.1.3.99, 3.1.3.5; RXN-7607; location: periplasmic space (sensu Gram-negative Bacteria), cytosol)
   enzyme: IMP phosphatase, encoded by phoA (b0383); evidence: experimental
   enzyme: inosine-5'-phosphate phosphohydrolase, encoded by yrfG (b3399); cofactors: Mg2+; Km IMP 1200 µM; evidence: experimental, PMID 16990279
- 3-hydroxybenzoyl-CoA + H2O => 3-hydroxybenzoate + coenzyme A + H+ (EC 3.1.2; RXN0-7046)
   enzyme: 3-hydroxybenzoyl-CoA thioesterase, encoded by entH (b0597); Km benzoyl-CoA 82 µM, 1,4-dihydroxy-2-naphthoyl-CoA 0.33 µM, palmitoyl-CoA 4.25 µM, 4-hydroxybenzoyl-CoA 190 µM, 3-hydroxybenzoyl-CoA 265 µM; kcat benzoyl-CoA 7.9 /s, 1,4-dihydroxy-2-naphthoyl-CoA 0.13 /s, palmitoyl-CoA 0.154 /s, 4-hydroxybenzoyl-CoA 0.207 /s, 3-hydroxybenzoyl-CoA 10.3 /s; evidence: experimental, PMID 19119850, 19193103, 23564174, 17675380, 24992697. Note: The enzyme has significant hydrolytic activity towards aryl-CoA thioester substrates, but little activity towards acyl-CoA thioesters [PMID 19119850, 19193103]. The substrate range was further investigated in [PMID 24992697].
- an L-tyrosyl-[tRNAPhe] + H2O => tRNAphe + L-tyrosine + H+ (EC 3.1.1; RXN-23958)
   enzyme: L-tyrosyl-[tRNAPhe] deacylase, encoded by pheT (b1713) + pheS (b1714); evidence: experimental, PMID 15526031. Note: A proofreading mechanism hydrolyzes a PheRS-tyrosine adenylate complex and Tyr-tRNAPhe [PMID 8003476, 15526031]. The editing site localizes to the B3/B4 domain of the β subunit [PMID 15526031].
- a nucleoside 3',5'-bisphosphate + H2O => a nucleoside monophosphate + phosphate (EC 3.1.3.97; RXN-16009)
   enzyme: 3',5'-nucleoside bisphosphate phosphatase, encoded by rnm (b1266); cofactors: Mn2+; Km uridine 3'-5'-bisphosphate 59 µM, pGp 45 µM, adenosine 3',5'-bisphosphate 56 µM; kcat uridine 3'-5'-bisphosphate 4.7 /s, pGp 5.5 /s, adenosine 3',5'-bisphosphate 9.9 /s; evidence: experimental, PMID 25871919. Note: The identity of the purine/pyrimidine base does not have a significant effect on kinetic parameters; the enzyme hydrolyzes ribonucleosides with a greater efficiency than deoxyribonucleosides [PMID 25871919]
- an L-1-phosphatidyl-ethanolamine + H2O => a fatty acid + a 2-lyso-phosphatidyl-ethanolamine + H+ (EC 3.1.1.4; RXN0-6725; location: periplasmic space (sensu Gram-negative Bacteria))
   enzyme: phospholipase A2, encoded by pldA (b3821); cofactors: Ca2+; evidence: experimental, PMID 2653433. Note: Phosphatidylethanolamine is the main phospholipid of E. coli membranes and is shown as the substrate in this reaction. Phosphatidylcholine (the official reactant in EC 3.1.1.4) is characteristic of eukaryotic membranes but is not a component of E. coli membranes (see [PMID 362151]).
- L-threonine 3-O-phosphate + H2O => L-threonine + phosphate (EC 3.1.3; RXN-14505; location: periplasmic space (sensu Gram-negative Bacteria))
   enzyme: L-threonine O-3-phosphate phosphatase, encoded by aphA (b4055); evidence: experimental, PMID 9011040
   enzyme: L-threonine O-3-phosphate phosphatase, encoded by phoA (b0383); evidence: experimental
- adenosine 3',5'-bisphosphate + H2O => phosphate + AMP (EC 3.1.3.7; 325-BISPHOSPHATE-NUCLEOTIDASE-RXN)
   enzyme: 3'(2'),5'-bisphosphate nucleotidase, encoded by cysQ (b4214); cofactors: Mg2+; inhibited by Li+, Ca2+; Km adenosine 3',5'-bisphosphate 240 µM; kcat adenosine 3',5'-bisphosphate 11.4 /s; evidence: experimental, PMID 10224133, 16682444, 17616624. Note: The enzyme catalyzes hydrolysis of inositol 1,4-bisphosphate with 1000-fold lower catalytic efficiency [PMID 10224133]. A range of possible substrates was tested in [PMID 17616624].
- pyridoxal 5'-phosphate + H2O => pyridoxal + phosphate (EC 3.1.3.74; 3.1.3.74-RXN; location: periplasmic space (sensu Gram-negative Bacteria), cytosol)
   enzyme: pyridoxal phosphatase, encoded by yigL (b3826); cofactors: Mg2+; Km pyridoxal 5'-phosphate 1500 µM; kcat pyridoxal 5'-phosphate 12 /s; evidence: experimental, PMID 16990279
   enzyme: pyridoxal phosphatase, encoded by cof (b0446); cofactors: Mg2+; Km pyridoxal 5'-phosphate 680 µM; evidence: experimental, PMID 16990279
   enzyme: pyridoxal phosphatase, encoded by ybhA (b0766); cofactors: Mg2+; Km pyridoxal 5'-phosphate 370 µM; kcat pyridoxal 5'-phosphate 1 /s; evidence: experimental, PMID 16990279, 15808744
   enzyme: pyridoxal 5'-phosphate phosphatase, encoded by phoA (b0383); evidence: experimental
- guanosine 3'-monophosphate + H2O => guanosine + phosphate (EC 3.1.3.6; RXN-14124; location: periplasmic space (sensu Gram-negative Bacteria))
   enzyme: guanosine 3'-nucleotidase, encoded by cpdB (b4213); evidence: computational, PMID 6251162
- a 3'-hydroxy terminated DNA + H2O => a 3'-hydroxy terminated DNA + a 2'-deoxyribonucleoside 5'-monophosphate (EC 3.1.11.2; 3.1.11.2-RXN)
   enzyme: 3' → 5' exonuclease, encoded by xthA (b1749); evidence: experimental, PMID 6246343. Note: The phosphatase activity of Exonuclease III removes a terminal 3'-phosphoryl group prior to initiating the exodeoxyribonuclease reaction [PMID 6246343]
- H2O + 2-phosphoglycolate => glycolate + phosphate (EC 3.1.3.18; GPH-RXN; location: cytosol, periplasmic space (sensu Gram-negative Bacteria))
   enzyme: 2-phosphoglycerate phosphatase, encoded by phoA (b0383); evidence: curator inference, PMID 13906598
   enzyme: phosphoglycolate phosphatase, encoded by gph (b3385); cofactors: Mg2+, chloride; Km 2-phosphoglycolate 210 µM; kcat 2-phosphoglycolate 94 /s; evidence: experimental, PMID 13129953, 10572959, 16990279. Note: Gph has a high substrate specificity [PMID 13129953, 16990279], but has some phosphatase activity with other phosphorylated substrates [PMID 16990279]. Gph also has low β-phosphoglucomutase activity with β-glucose-1-P as substrate [PMID 16990279].
- 3,4-dihydroxyphenylacetyl-CoA + H2O => 3,4-dihydroxyphenylacetate + coenzyme A + H+ (EC 3.1.2; RXN0-5065)
   enzyme: hydroxyphenylacetyl-CoA thioesterase, encoded by paaI (b1396); Km 3-hydroxyphenylacetyl-CoA 21 µM, 4-hydroxyphenylacetyl-CoA 35 µM, 3,4-dihydroxyphenylacetyl-CoA 16 µM; kcat 3-hydroxyphenylacetyl-CoA 86 /s, 4-hydroxyphenylacetyl-CoA 79 /s, 3,4-dihydroxyphenylacetyl-CoA 100 /s; evidence: experimental, PMID 16464851
- 1D-myo-inositol 2-monophosphate + H2O => myo-inositol + phosphate (EC 3.1.3.25; RXN-7253)
   enzyme: inositol monophosphatase, encoded by suhB (b2533); cofactors: Mg2+; inhibited by Li+; evidence: experimental, PMID 8002619
- phenylacetyl-CoA + H2O => phenylacetate + coenzyme A + H+ (EC 3.1.2; RXN0-7104)
   enzyme: phenylacetyl-CoA thioesterase, encoded by paaI (b1396); Km phenylacetyl-CoA 9.6 µM; kcat phenylacetyl-CoA 0.41 /s; evidence: experimental, PMID 16464851, 22398448
- palmitoyl-CoA + H2O => H+ + palmitate + coenzyme A (EC 3.1.2.2; PALMITOYL-COA-HYDROLASE-RXN)
   enzyme: acyl-CoA thioesterase YigI, encoded by yigI (b3820); Km palmitoyl-CoA 1.04 µM; kcat palmitoyl-CoA 3.204 /s; evidence: experimental, PMID 35876515
- an [RNA]-3'-ribonucleoside-2',3'-cyclophosphate + H2O => an [RNA]-3'-ribunucleoside-2'-phosphate + H+ (EC 3.1.4.58; RXN-15952)
   enzyme: RNA 2',3'-cyclic phosphodiesterase, encoded by thpR (b0147); evidence: experimental, PMID 25239919
- YhaV endonuclease degradation substrate mRNA + H2O => 2 mRNA fragments (EC 3.1.26.1; RXN0-6528)
   enzyme: ribonuclease, encoded by yhaV (b3130); evidence: experimental, PMID 17706670
- H2O + 1D-myo-inositol 1-monophosphate => phosphate + myo-inositol (EC 3.1.3.25; RXN0-5408)
   enzyme: inositol-phosphate phosphatase, encoded by suhB (b2533); cofactors: Mg2+; inhibited by Li+; Km 1D-myo-inositol 1-monophosphate 110 µM, 1L-myo-inositol 1-monophosphate 79 µM, 1D-myo-inositol 1-monophosphate 71 µM, 1D-myo-inositol 1-monophosphate 64 µM; kcat 1D-myo-inositol 1-monophosphate 0.49 /s; evidence: experimental, PMID 8002619, 10747806, 17652087. Note: In contrast to the mammalian enzyme (which does not hydrolyze myo-inositol 2-monophosphate at all), SuhB hydrolyzes myo-inositol 2-monophosphate with about 77% of activity compared to myo-inositol 1-monophosphate [PMID 8002619]. The enzyme is approximately 2.5-fold more active towards the D isomer of myo-inositol 1-monophosphate [PMID 10747806].
- (3R)-3-hydroxybutanoyl-CoA + H2O => (R)-3-hydroxybutanoate + coenzyme A + H+ (EC 3.1.2; RXN-14255)
   enzyme: (R)-3-hydroxybutanoyl-CoA thioesterase, encoded by tesB (b0452); evidence: experimental, PMID 19304817, 17609944
- a deoxyinosine in DNA + H2O => a deoxyinosine-[DNA]-3'-hydroxyl + a 5'-phospho terminated DNA + H+ (EC 3.1.21.7; RXN-21350)
   enzyme: deoxyribonuclease V, encoded by nfi (b3998); cofactors: Mg2+; evidence: experimental, PMID 8206931, 14159
- adenosine 2',3'-cyclic monophosphate + H2O => adenosine 3'-monophosphate + H+ (EC 3.1.4.16; RXN-14113; location: periplasmic space (sensu Gram-negative Bacteria))
   enzyme: adenosine 2',3'-cyclic phosphodiesterase, encoded by cpdB (b4213); evidence: computational, PMID 6251162
- an L-cysteinyl-[tRNAPro] + H2O => tRNApro + L-cysteine + H+ (EC 3.1.1; RXN-21077)
   enzyme: Cys-tRNAPro deacylase, encoded by ybaK (b0481); evidence: experimental, PMID 15886196
- β-D-fructofuranose 1-phosphate + H2O => β-D-fructofuranose + phosphate (EC 3.1.3; RXN0-5186)
   enzyme: fructose-1-phosphatase, encoded by yqaB (b2690); cofactors: Mg2+; Km D-gluconate 6-phosphate 3900 µM, β-D-fructofuranose 1-phosphate 1700 µM; kcat D-gluconate 6-phosphate 7.1 /s, β-D-fructofuranose 1-phosphate 19.5 /s; evidence: experimental, PMID 16990279
- H2O + dGTP => 2'-deoxyguanosine + PPPi (EC 3.1.5.1; DGTPTRIPHYDRO-RXN)
   enzyme: dGTP triphosphohydrolase, encoded by dgt (b0160); cofactors: Mn2+, Mg2+; activated by a single stranded DNA (allosteric); inhibited by GDP, GTP (competitive); Km dGTP 2 µM, GTP 110 µM, dGTP 10 µM, GTP 150 µM, dGTP 2.5 µM; kcat dGTP 29.2 /s, dGTP 17.9 /s, dGTP 4000 /s; evidence: experimental, PMID 13563461, 2826481, 2833745, 25694425, 26723493, 2843524, 31019074. Note: In the absence of ssDNA, the apparent Km for dGTP is 33 µM; in the presence of ssDNA, it is 10 µM [PMID 25694425].  A continuous coupled assay for this enzyme has been developed [PMID 26723493].
- D-glucose 6-phosphate + H2O => D-glucose + phosphate (EC 3.1.3; RXN0-7362; location: periplasmic space (sensu Gram-negative Bacteria))
   enzyme: glucose-6-phosphate phosphatase, encoded by phoA (b0383); evidence: experimental, PMID 13906598
- a D-glucose-1-phosphate + H2O => D-glucopyranose + phosphate (EC 3.1.3; RXN-17330)
   enzyme: glucose 1-phosphate phosphatase, encoded by phoA (b0383); evidence: experimental, PMID 13906598
- mutated tRNA + n H2O => n nucleoside monophosphate (EC 3.1.13.1; RXN0-6525)
   enzyme: RNase BN ribonuclease, encoded by rbn (b2268); evidence: experimental, PMID 10625642, 15764599
- a 2-lyso-phosphatidylcholine + H2O => a carboxylate + sn-glycero-3-phosphocholine + H+ (EC 3.1.1.5; LYSOPHOSPHOLIPASE-RXN; location: periplasmic space (sensu Gram-negative Bacteria))
   enzyme: lysophospholipase, encoded by tesA (b0494); inhibited by diisopropyl fluorophosphate (irreversible); evidence: experimental, PMID 1864840
- 2'-deoxyuridine 3'-monophosphate + H2O => 2'-deoxyuridine + phosphate (EC 3.1.3.34; RXN-14523; location: periplasmic space (sensu Gram-negative Bacteria))
   enzyme: 2'-deoxyuridine 3'-monophosphate phosphatase, encoded by aphA (b4055); Km 2'-deoxyuridine 3'-monophosphate 0.9 µM; evidence: experimental, PMID 16297670
- an mRNA + H2O => 2 mRNA fragments (EC 3.1.26; RXN0-5509)
   enzyme: mRNA interferase, encoded by mqsR (b3022); evidence: experimental, PMID 19690171
   enzyme: sequence-specific endoribonuclease GhoS, encoded by ghoS (b4128); evidence: experimental, PMID 22941047
   enzyme: mRNA interferase, encoded by higB (b3083); evidence: experimental, PMID 19943910
   enzyme: ribosome-dependent mRNA interferase, encoded by yafO (b0233); evidence: experimental, PMID 19617347
   enzyme: RNase, encoded by yafQ (b0225); evidence: experimental, PMID 19210620, 26261214
   enzyme: RNase, encoded by relE (b1563); evidence: experimental, PMID 12526800, 21324908, 20005802, 12787364
   enzyme: endoribonuclease LS, encoded by rnlA (b2630); evidence: experimental, PMID 15677746, 17895580
   enzyme: endoribonuclease, encoded by hicA (b4532)
- dCMP + H2O => 2'-deoxycytidine + phosphate (EC 3.1.3.89; RXN0-5292; location: periplasmic space (sensu Gram-negative Bacteria), cytosol)
   enzyme: dCMP phosphatase, encoded by phoA (b0383); evidence: experimental
   enzyme: dCMP phosphohydrolase, encoded by yfbR (b2291); cofactors: Co2+; Km dCMP 36 µM; kcat dCMP 0.23 /s; evidence: experimental, PMID 15489502, 17827303
- a [DNA]-nucleotide-3'-phosphoglycolaldehyde + H2O => a 3'-hydroxy terminated DNA + glycolaldehyde phosphate + H+ (EC 3.1.4; RXN-21304)
   enzyme: 3'-phosphodiesterase, encoded by nfo (b2159); evidence: experimental, PMID 2453510
